A compound

Properties
Formula: C17H27N3O16P2
Exact mass: 591.0867
Mol weight: 591.35

Reactions
this compound <=> UDP-2-acetamido-2,6-dideoxy-beta-L-glucose (R12551, EC 5.1.3.-)
UDP-2-acetamido-2,6-dideoxy-beta-L-lyxo-4-hexulose + NADPH + H+ <=> this compound + NADP+ (R12604, EC 1.1.1.-)

The compound described above: UDP-2-acetamido-2,6-dideoxy-beta-L-mannose
KEGG compound C22259
Also called: UDP-N-acetyl-L-rhamnosamine; UDP-L-RhaNAc
